# flavanone,[reduced NADPH---hemoprotein reductase]:oxygen oxidoreductase (2-hydroxylating)
KEGG reaction R12218

[Equation]
Flavanone + [Reduced NADPH---hemoprotein reductase] + Oxygen <=> 2-Hydroxyflavanone + [Oxidized NADPH---hemoprotein reductase] + H2O

[Compounds]
  H2O (C00001, H2O)
  Oxygen (C00007, O2)
  Flavanone (C00766, C15H12O2)
  [Reduced NADPH---hemoprotein reductase] (C03024)
  [Oxidized NADPH---hemoprotein reductase] (C03161)
  2-Hydroxyflavanone (C22005)

[Substrate-product pairs]
  Flavanone / 2-Hydroxyflavanone (RC03523)

[Enzymes]
  flavanone 2-hydroxylase (EC 1.14.14.162)
